# lolB, lipoprotein localization factor (Escherichia coli K-12)

Lipid-related gene in the LIPID MAPS Proteome Database (LMP007660). Gene ID 945775. UniProt P61320.

Synonyms: ECK1197; JW1200; hemM; ychC
Summary: First 21 aa are a type II signal peptide. [More information is available at EcoGene: EG11293]. LolB is an outer membrane lipoprotein which is generally required for LolA-dependent localization of lipoproteins (including LolB itself) to the outer membrane . [More information is available at EcoCyc: EG11293].
Function: Plays a critical role in the incorporation of lipoproteins in the outer membrane after they are released by the LolA protein. Essential for E.coli viability.
Similarity: Belongs to the LolB family. {ECO:0000305}.
Subcellular Location: Cell outer membrane; Lipid-anchor.
Subunit: Monomer.
GO function: lipopeptide binding (IDA); protein transporter activity (IEA)
GO process: lipid localization (IDA); lipoprotein metabolic process (IMP); localization within membrane (IDA)
GO component: cell outer membrane (IDA)
Domains: LolA/LolB/LppX; OM_lipoprot_LolB